Organism: Homo sapiens

Regulation collected from pathway and interaction resources:
1. ATM (Serine-protein kinase ATM) acts on [this gene product] [SPIKE; PMID 17525332]
2. PRKCD (Protein kinase C delta type) activates [this gene product] [PhosphoSite, REACH, SIGNOR, Sparser, iPTMnet; PMID 18374649]
3. TRIM28 (Transcription intermediary factor 1-beta) activates [this gene product] [SPIKE; PMID 11013263]
4. AR (Androgen receptor) induces transcription of [this gene product] [ExTRI, HTRIdb; PMID 24243687, 20610535]
5. FOXP3 (Forkhead box protein P3) regulates transcription of [this gene product] [HTRIdb; PMID 20554955]
6. Phosphorylation at Ser123 by PRKCD [PhosphoSite, REACH, SIGNOR, Sparser; PMID 18374649]
7. Binding partners, no direction known: ARL2 [InnateDB, IntAct; PMID 25416956, 31515488]; GPS2 [HINT, HPRD; PMID 21258344, 33961781, 11931768]; H2BC21 [HINT, HPRD; PMID 12628926, 15601853]; H4C6 [HINT, HPRD; PMID 12628926, 15601853]; HDAC3 [HINT, HPRD; PMID 21258344, 23752268, 35271311, 11931768]; NCOR1 [HINT, HPRD; PMID 12628926, 21258344, 11931768]; TBL1X [HINT, HPRD; PMID 18202150, 21258344, 15601853]

Intercellular roles and location: intracellular

Target: TBL1XR1
Identifier: Q9BZK7
Protein name: F-box-like/WD repeat-containing protein TBL1XR1